Crystalline silica-induced leukotrieneB4-dependent inflammation promotes lung tumor growth
Crystalline silica-induced leukotrieneB4-dependent inflammation promotes lung tumor growth. Shuchismita R. Satpathy, et al. Nat Commun. 2015;6:7064-7064. PMC4418220, F9

Spontaneous activation of K-ras gene in the lungs induces an inflammatory microenvironment (intrinsic pathway) that promotes cancer-related inflammation and tumor growth. This study shows that exposure to crystalline silica particles induces chronic inflammation (extrinsic pathway) which likely accelerates lung tumor growth. LTB4 produced by mast cells and IL1β, LTB4, CXC/CC chemokines by macrophages and CXC/CC chemokines by lung epithelial cells in response to CS exposure leads to sustained neutrophil accumulation. LTB4/BLT1 axis sets the pace of CS induced sterile inflammation thereby promoting lung tumor progression.

Automatic matches of the figure's words to Homo sapiens gene names (unchecked): CS, LTB, CXCL2
